Pathway figure: Structure of the Slit/Robo protein family and their interaction
Paper: The Role of the Slit/Robo Signaling Pathway. Mingfu Tong, et al. J Cancer. 2019;10(12):2694-2705. PMC6584916, F1
Possible Homo sapiens genes, matched automatically to the figure's text: FN1, ROBO4, ROBO1, ROBO3, ROBO2

Caption: Structure of the Slit/Robo protein family and their interaction. (A). Structure of the human Slit protein. Slits consist of five regions as follows: one N-terminal signal peptide, four leucine-rich domains (LRR, D1-D4) in tandem with disulfide bonds, six epidermal growth factor-like (EGF-like) domains, an Agrin-Perlecan-Laminin-Slit (ALPS)/Laminin-G-like domain, three epidermal growth factor-likedomains, and a C-terminal cysteine-rich knot. Slits are proteolytically cleaved between EGF-like domains. (B). Structure of the human Robo protein. The extracellular domains of the Robo1-3 proteins have the same structures, including 5 immunoglobulin domains, 3 fibronectin domains and one transmembrane domain. The Robo4 extracellular domain has only 2 immunoglobulin domains, 2 fiber connexin domains and one transmembrane region; the Robo1 and Robo2 intracellular region contains four conserved proline-rich domains, referred to as CC0-CC3. The Robo3 intracellular domain contains CC0, CC2 and CC3, and Robo4 only contains CC0 and CC2.
